Disease: Tooth agenesis
KEGG disease H00625
Also called: Hypodontia
Category: Congenital malformation

Tooth agenesis, or hypodontia/oligodontia, refers to the congenital absence of a few teeth without any systemic disorders. Tooth development is a complex process that involves interactions between the oral epithelium and underlying mesenchyme. Perturbation of this process results in tooth agenesis. This disease could be inherited as either an autosomal dominant, autosomal recessive, or X-linked trait.

## Genes
  (STHAG1) MSX1 (msh homeobox 1)
  (STHAG3) PAX9 (paired box 9)
  (STHAG4) WNT10A (Wnt family member 10A)
  (STHAG7) LRP6 (LDL receptor related protein 6)
  (STHAG8) WNT10B (Wnt family member 10B)
  (STHAG9) GREM2 (gremlin 2, DAN family BMP antagonist)
  (STHAG10) TSPEAR (thrombospondin type laminin G domain and EAR repeats)
  (STHAGX1) EDA (ectodysplasin A)
  (DASS) LTBP3 (latent transforming growth factor beta binding protein 3)

## Pathways
  Wnt signaling pathway (hsa04310)
  TGF-beta signaling pathway (hsa04350)
  NF-kappa B signaling pathway (hsa04064)

## Networks
  WNT signaling (nt06505)
  TGFB signaling (nt06507)
  TNF signaling (nt06516)

## Subgroups
  Dental anomalies and short stature (DASS)

## Classification
  Human diseases in ICD-11 classification > 20 Developmental anomalies > Structural developmental anomalies primarily affecting one body system > Structural developmental anomalies of the face, mouth or teeth > LA30  Structural developmental anomalies of teeth and periodontal tissues
  Pathway-based classification of diseases > Signal transduction > nt06505  WNT signaling
  Pathway-based classification of diseases > Signal transduction > nt06507  TGFB signaling
  Pathway-based classification of diseases > Signal transduction > nt06516  TNF signaling

## Cross-references
  ICD-11: LA30.1
  MeSH: D000848
  OMIM: 106600 604625 150400 616724 617073 617275 620173 313500 601216

## References
  Yu M et al. Genetic analysis: Wnt and other pathways in nonsyndromic tooth agenesis. Oral Dis 25:646-651 (2019) doi:10.1111/odi.12931
  Vastardis H et al. A human MSX1 homeodomain missense mutation causes selective tooth agenesis. Nat Genet 13:417-21 (1996) PMID:8696335 [STHAG1]
  Stockton DW et al. Mutation of PAX9 is associated with oligodontia. Nat Genet 24:18-9 (2000) PMID:10615120 [STHAG3]
  Arzoo PS et al. WNT10A mutations account for (1/4) of population-based isolated oligodontia and show phenotypic correlations. Am J Med Genet A 164A:353-9 (2014) PMID:24449199 [STHAG4]
  Massink MP et al. Loss-of-Function Mutations in the WNT Co-receptor LRP6 Cause Autosomal-Dominant Oligodontia. Am J Hum Genet 97:621-6 (2015) PMID:26387593 [STHAG7]
  Yu P et al. Mutations in WNT10B Are Identified in Individuals with Oligodontia. Am J Hum Genet 99:195-201 (2016) PMID:27321946 [STHAG8]
  Kantaputra PN et al. GREMLIN 2 Mutations and Dental Anomalies. J Dent Res 94:1646-52 (2015) PMID:26416033 [STHAG9]
  Du R et al. Identification of likely pathogenic and known variants in TSPEAR, LAMB3, BCOR, and WNT10A in four Turkish families with tooth agenesis. Hum Genet 137:689-703 (2018) PMID:30046887 [STHAG10]
  Tao R et al. A novel missense mutation of the EDA gene in a Mongolian family with congenital hypodontia. J Hum Genet 51:498-502 (2006) PMID:16583127 [STHAGX1]
  Noor A et al. Oligodontia is caused by mutation in LTBP3, the gene encoding latent TGF-beta binding protein 3. Am J Hum Genet 84:519-23 (2009) PMID:19344874 [DASS]
